Relations of Homo sapiens LINC00971 in Comparative Toxicogenomics Database, through Pathway Commons

LINC00971 is affected by S-(1,2-dichlorovinyl)-L-cysteine [PMID 35811015]; aflatoxin B1 [PMID 30157460]; benzo[a]pyrene [PMID 30157460]; bisphenol A [PMID 31601247]; fulvestrant [PMID 31601247]; lipopolysaccharide [PMID 35811015].